Pathway: N(7)-methylguanine-tRNA biosynthesis
Organism: Actinobacillus pleuropneumoniae serotype 5b (strain L20)

Class: tRNA modification

Member: tRNA (guanine-N(7)-)-methyltransferase, gene trmB (APL_1383), UniProt A3N231, EC 2.1.1.33
  guanosine(46) in tRNA + S-adenosyl-L-methionine = N(7)-methylguanosine(46) in tRNA + S-adenosyl-L-homocysteine [RHEA:42708]
  Function: Catalyzes the formation of N(7)-methylguanine at position 46 (m7G46) in tRNA.
  Evidence for the pathway: by sequence model
